Chloride channel
Organism: Homo sapiens
Source: UniProt keyword, keyword

Members (53):
ANO1, ANO2, ANO6, BEST1, BEST2, BEST3, BEST4, CFTR, CLCC1, CLCN1, CLCN2, CLCNKA, CLCNKB, CLDN17, CLDN4, CLIC1, CLIC2, CLIC3, CLIC4, CLIC5, CLIC6, GABRA1, GABRA2, GABRA3, GABRA4, GABRA5, GABRA6, GABRB1, GABRB2, GABRB3, GABRD, GABRE, GABRG1, GABRG2, GABRG3, GABRP, GABRQ, GABRR1, GABRR2, GABRR3, GLRA1, GLRA2, GLRA3, GLRB, MFSD8, PACC1, SLC17A6, SLC17A7, SLC17A8, SLC26A6
TTYH1, TTYH2, TTYH3